A KEGG ortholog group

[Functional classification]
KEGG Orthology (KO) > Brite Hierarchies > Protein families: genetic information processing > Ribosome biogenesis
Ribosome biogenesis > Eukaryotic type > Pre-60S particles > Other pre-60S particles

This ortholog is nucleolar protein 15.
KEGG ortholog K14838
Symbol: NOP15

[Genes in model organisms]
Homo sapiens (human): NIFK
Mus musculus (house mouse): Nifk
Drosophila melanogaster (fruit fly): CG6937
Caenorhabditis elegans (nematode): nifk-1
Saccharomyces cerevisiae (budding yeast): NOP15
Arabidopsis thaliana (thale cress): AT5G04600
Rattus norvegicus (rat): Nifk
Danio rerio (zebrafish): nifk
Schizosaccharomyces pombe (fission yeast): SPOM_SPCC1827.05C
Oryza sativa japonica (Japanese rice): 4345558

[Cross-references]
COG: COG0724

[References]
Oeffinger M and Tollervey D. Yeast Nop15p is an RNA-binding protein required for pre-rRNA processing and cytokinesis. EMBO J 22:6573-83 (2003) doi:10.1093/emboj/cdg616
